A pathway in Caenorhabditis elegans.

How the pathway is wired (the order is not curated; it follows the arrows of the diagram):
1. [Insulin signaling] leads to akt-1 (dashed line)
2. High AMP:ATP leads to aak-2 (dashed line)
3. aak-2 inhibits let-363:daf-15:C10H11.8 (mlst-8) complex
4. let-363:daf-15:C10H11.8 (mlst-8) complex leads to unc-51
5. let-363:daf-15:C10H11.8 (mlst-8) complex leads to rsks-1
6. unc-51 leads to [Autophagy] (dashed line)
7. rsks-1 leads to rps-6
8. rsks-1 leads to hif-1 (PMID 19461873)
9. rps-6 leads to [mRNA translation] (dashed line)
10. hif-1 leads to life span extention (dashed line)
11. Energy stress leads to par-4 (dashed line)
12. par-4 leads to aak-2
13. amino acids leads to let-363:daf-15:C10H11.8 (mlst-8) complex
14. akt-2 inhibits daf-16
15. akt-2 leads to let-363:daf-15:C10H11.8 (mlst-8) complex
16. daf-16 inhibits let-363:daf-15:C10H11.8 (mlst-8) complex (PMID 15253933)
17. rheb-1 leads to let-363:daf-15:C10H11.8 (mlst-8) complex
18. C10H11.8 (mlst-8):let-363:sinh-1:rict-1 complex inhibits (akt-2, akt-1)
19. C10H11.8 (mlst-8):let-363:sinh-1:rict-1 complex leads to sgk-1

Members (16): mlst-8, let-363, unc-51, par-4, akt-2, aak-2, sinh-1, rheb-1, daf-15, daf-16, rict-1, hif-1, akt-1, rps-6, sgk-1, rsks-1

This is the pathway: TOR signaling
Caenorhabditis elegans pathway, WikiPathways WP1489
Classified as: mTOR signaling pathway

Linked pathways: mRNA translation; Autophagy; Insulin signaling
Diagram labels: Amino acid transporter; TOR complex 1; TOR complex 2
References:
- Chen D et al. (2009) HIF-1 modulates dietary restriction-mediated lifespan extension via IRE-1 in Caenorhabditis elegans. PLoS Genet. PMID 19461873
- Jia, K. et al. (2004) The TOR pathway interacts with the insulin sugnaling pathway to regulate C. elegans larval development, metabolisma and lifespan Development. PMID 15253933